Therapeutic Potential of Nutraceuticals and Dietary Supplements in the Prevention of Viral Diseases: A Review
Therapeutic Potential of Nutraceuticals and Dietary Supplements in the Prevention of Viral Diseases: A Review. Saumya Singh, et al. Front Nutr. 2021;8:679312. PMC8484310, F1

The potency of nutraceuticals and functional foods for preventing viral infections. Pre-intervention as supplements or in combinations with nutraceuticals and nutrient supplements modulate immune responses and prevent viral infections or ameliorate disease severity by acting at different stages of a virus invasion pathway (Nsp15, SARS-CoV-2 endoribonuclease; 6vsb, 2019-nCoV spike glycoprotein; 6lu7, SARS-CoV-2 main protease, ACE2, receptor for SARS-CoV-2; EGCG, Epigallocatechin gallate).

Candidate Homo sapiens genes, from OCR of the figure and alias matching: CD4, ERVK-8, ERVK-10, ERVK-9, ERVK-21, ERVK-18, ERVK-25, ERVK-24, ERVK-19, VIT
